Pathway: 1,6-anhydro-N-acetylmuramate degradation
Organism: Yersinia enterocolitica serotype O:8 / biotype 1B (strain NCTC 13174 / 8081)

Class: Amino-sugar metabolism

Member: Anhydro-N-acetylmuramic acid kinase, gene anmK (YE2142), UniProt A1JNW9, EC 2.7.1.170
  1,6-anhydro-N-acetyl-beta-muramate + ATP + H2O = N-acetyl-D-muramate 6-phosphate + ADP + H(+) [RHEA:24952]
  Evidence for the pathway: by sequence model
